UPF0176 protein YceA (yceA, b1055, UniProt P24188)

Organism: Escherichia coli K-12 MG1655
EC: 1.14.-.-